Curated chemical-gene interactions, Comparative Toxicogenomics Database
Organism: Bos taurus

Effects on cell and tissue processes:
- CAT protein inhibits the reaction [[Hydrogen Peroxide results in increased positive regulation of tryptophan metabolic process] which results in increased chemical synthesis of the compound] (PMID 26686552)

Compound: 6-formylindolo(3,2-b)carbazole (MeSH C111855)
